Organism: Thermotoga neapolitana (strain ATCC 49049 / DSM 4359 / NBRC 107923 / NS-E)

Sub-pathway: CoA from (R)-pantothenate
Step 4 of 5: Phosphopantetheine adenylyltransferase, gene coaD (CTN_1843), UniProt B9KAN6, EC 2.7.7.3
  (R)-4'-phosphopantetheine + ATP + H(+) = 3'-dephospho-CoA + diphosphate [RHEA:19801]
  Cofactors: Mg(2+)
  Location: Cytoplasm
  Function: Reversibly transfers an adenylyl group from ATP to 4'-phosphopantetheine, yielding dephospho-CoA (dPCoA) and pyrophosphate.
  Evidence for the pathway: by sequence model

Pathway: coenzyme A biosynthesis (cofactor biosynthesis) in Thermotoga neapolitana (strain ATCC 49049 / DSM 4359 / NBRC 107923 / NS-E).
